Wu2007_MitochondrialTCAcycle (BioModels MODEL1006230090) (part 2 of 3)

Publication: PMID 17591785

This a model from the article:
Computer modeling of mitochondrial tricarboxylic acid cycle, oxidative phosphorylation, metabolite transport, and electrophysiology.
Wu F, Yang F, Vinnakota KC, Beard DA. J Biol Chem 2007 Aug 24;282(34):24525-37 17591785 ,
Abstract:
A computational model of mitochondrial metabolism and electrophysiology is introduced and applied to analysis of data from isolated cardiac mitochondria and data on phosphate metabolites in striated muscle in vivo. This model is constructed based on detailed kinetics and thermodynamically balanced reaction mechanisms and a strict accounting of rapidly equilibrating biochemical species. Since building such a model requires introducing a large number of adjustable kinetic parameters, a correspondingly large amount of independent data from isolated mitochondria respiring on different substrates and subject to a variety of protocols is used to parameterize the model and ensure that it is challenged by a wide range of data corresponding to diverse conditions. The developed model is further validated by both in vitro data on isolated cardiac mitochondria and in vivo experimental measurements on human skeletal muscle. The validated model is used to predict the roles of NAD and ADP in regulating the tricarboxylic acid cycle dehydrogenase fluxes, demonstrating that NAD is the more important regulator. Further model predictions reveal that a decrease of cytosolic pH value results in decreases in mitochondrial membrane potential and a corresponding drop in the ability of the mitochondria to synthesize ATP at the hydrolysis potential required for cellular function.
This model was taken from the CellML repository and automatically converted to SBML.
The original model was: Wu F, Yang F, Vinnakota KC, Beard DA. (2007) - version=1.0
The original CellML model was created by:
Geoffrey Nunns
The University of Auckland

- K_eqASPGLU = exp((-F) * dPsi / RT) * P_ASP_x * P_GLU_i / (P_ASP_i * P_GLU_x)
- K_hASPGLU = 1 * 10^(-pKa_ASPGLU)
- J_ASPGLU = X_ASPGLU * (K_eqASPGLU * ASP_i * GLU_x * H_x - ASP_x * GLU_i * H_i) / (K_eqASPGLU * K_iASPi * K_iGLUx * K_hASPGLU * (2 * m + m * ASP_i / K_iASPi + ASP_i * GLU_x * H_x / (K_iASPi * K_iGLUx * K_hASPGLU) + m * ASP_x * H_i / (K_iASPx * K_hASPGLU) + ASP_x * GLU_i * H_i / (K_iASPx * K_iGLUi * K_hASPGLU) + m * ASP_x / K_iASPx + m * ASP_i * H_x / (K_iASPi * K_hASPGLU) + m * H_x / K_hASPGLU + m * GLU_i * H_i / (K_iGLUi * K_hASPGLU) + m * H_i / K_hASPGLU + m * GLU_x * H_x / (K_iGLUx * K_hASPGLU)))
- J_SUCMAL = X_SUCMAL * (SUC_i / P_SUC_i * MAL_x / P_MAL_x - SUC_x / P_SUC_x * MAL_i / P_MAL_i)
- J_PYRt = gamma * p_TI * (PYR_c - PYR_i)
- J_CITt = gamma * p_TI * (CIT_c - CIT_i)
- J_MALt = gamma * p_TI * (MAL_c - MAL_i)
- J_AKGt = gamma * p_TI * (AKG_c - AKG_i)
- J_SUCt = gamma * p_TI * (SUC_c - SUC_i)
- J_GLUt = gamma * p_TI * (GLU_c - GLU_i)
- J_ASPt = gamma * p_TI * (ASP_c - ASP_i)
- J_FUMt = gamma * zero * (FUM_c - FUM_i)
- J_ICITt = gamma * p_TI * (ICIT_c - ICIT_i)
- J_ADPt = gamma * p_A * (ADP_c - ADP_i)
- J_ATPt = gamma * p_A * (ATP_c - ATP_i)
- J_AMPt = gamma * p_A * (AMP_c - AMP_i)
- J_PIt = gamma * p_PI * (PI_c - PI_i)
- dGr0_C1 = dGf1_NAD + dGf1_QH2 - dGf1_NADH - dGf1_COQ
- K_eq_C1 = 1 * exp((-(dGr0_C1 + 4 * F * dPsi)) / RT)
- K_app_C1 = K_eq_C1 * H_x^5 / H_i^4
- J_C1 = X_C1 * (K_app_C1 * NADH_x * COQ_x_dCOQ_x_dt - NAD_x * QH2_x_dQH2_x_dt)
- dGr0_C3 = dGf1_COQ + 2 * dGf1_Cred - dGf1_QH2 - 2 * dGf1_Cox
- K_eq_C3 = 1 * exp((-(dGr0_C3 + 2 * F * dPsi)) / RT)
- K_app_C3 = K_eq_C3 * H_x^2 / H_x^4
- QH2_x_J_C3 = {QH2_x_dQH2_x_dt if QH2_x_dQH2_x_dt > minCon_J_C3; otherwise minCon_J_C3}
- COQ_x_J_C3 = {COQ_x_dCOQ_x_dt if COQ_x_dCOQ_x_dt > minCon_J_C3; otherwise minCon_J_C3}
- J_C3 = X_C3 * (1 + PI_x / k_PI_1) / (1 + PI_x / k_PI_2) * (sqrt(K_app_C3) * Cox_i * sqrt(QH2_x_J_C3) - Cred_i * sqrt(COQ_x_J_C3))
- dGr0_C4 = 2 * dGf1_Cox + dGf1_H2O - 2 * dGf1_Cred - 0.5 * dGf1_O2
- K_eq_C4 = exp((-(dGr0_C4 + 4 * F * dPsi)) / RT)
- K_app_C4 = K_eq_C4 * H_x^4 / (H_i^2 * 1^2)
- O2_x_J_C4 = {O2_x_dO2_x_dt if O2_x_dO2_x_dt > minCon_J_C4; otherwise minCon_J_C4}
- J_C4 = X_C4 * O2_x_J_C4 / (O2_x_J_C4 + k_O2) * exp(F * dPsi / RT) * Cred_i / cytC_tot * (K_app_C4^(1 / 2) * Cred_i * (O2_x_J_C4 / 1)^(1 / 4) - Cox_i)
- dGr0_F1 = dGf1_ATP + dGf1_H2O - dGf1_ADP - dGf1_Pi
- K_eq_F1 = exp((-(dGr0_F1 - n_A * F * dPsi)) / RT) / 1
- K_app_F1 = K_eq_F1 * H_i^n_A / H_x^(n_A - 1) * P_ATP_x / (P_ADP_x * P_PI_x)
- J_F1 = X_F1 * (K_app_F1 * ADP_x * PI_x - ATP_x)
- J_ANT = {X_ANT * (ADP_i / P_ADP_i / (ADP_i / P_ADP_i + ATP_i / P_ATP_i * exp(theta * F * dPsi / RT)) - ADP_x / P_ADP_x / (ADP_x / P_ADP_x + ATP_x / P_ATP_x * exp(theta * (F - 1) * dPsi / RT))) * ADP_i / P_ADP_i / (ADP_i / P_ADP_i + k_mADP) if ADP_i > minCond_J_ANT and ATP_x > minCond_J_ANT; otherwise 0}
- J_PIHt = X_PiHt * (hPI_i * H_i - hPI_x * H_x) / (k_PiHt * (1 + hPI_i / k_PiHt) * (1 + hPI_x / k_PiHt))
- J_Hle = {X_Hle * dPsi * (H_i * exp(F * dPsi / RT) - H_x) / (exp(F * dPsi / RT) - 1) if abs(dPsi) > minCond_J_Hle; otherwise X_Hle * RT * (H_i - H_x) / F}
- J_KH = X_KH * (K_i * H_x - K_x * H_i)
- dGr0_HK = dGf1_G6P + dGf1_ADP - dGf1_GLC - dGf1_ATP
- K_eq_HK = 1 * exp((-dGr0_HK) / RT)
- Kapp_HK = K_eq_HK * P_G6P_c * P_ADP_c / (H_c * P_ATP_c * P_GLC_c)
- Kapp_HK_m = Kapp_HK * K_Mg_P_ATP * P_ATP_c / (K_Mg_P_ADP * P_ADP_c)
- J_HK = X_HK / (K_ib_J_HK * K_mA_J_HK) * (mATP_c * GLC_c - G6P_c * mADP_c / Kapp_HK_m) / (1 + mATP_c / K_ia_J_HK + GLC_c / K_ib_J_HK + mATP_c * GLC_c / (K_ib_J_HK * K_mA_J_HK) + G6P_c / K_ip_J_HK + mADP_c / K_iq_J_HK + G6P_c * mADP_c / (K_iq_J_HK * K_mP_J_HK) + G6P_c * GLC_c / (Ki_G6P * K_ib_J_HK))
- Cr_c = CR_tot - PCr_c
- K_CK = exp(50.78 / RT) / 1
- J_CKc = {0 if ExpType = 1 or ExpType = 2 or ExpType = 5; otherwise X_CK * (K_CK * ADP_c / P_ADP_c * PCr_c * H_c - ATP_c / P_ATP_c * Cr_c)}
- dGr0_AK = dGf1_ATP + dGf1_AMP - 2 * dGf1_ADP
- K_eq_AK = exp((-dGr0_AK) / RT)
- Kapp_AKi = K_eq_AK * P_ATP_i * P_AMP_i / (P_ADP_i * P_ADP_i)
- Kapp_AKc = K_eq_AK * P_ATP_c * P_AMP_c / (P_ADP_c * P_ADP_c)
- J_AKi = {0 if ExpType = 1 or ExpType = 2 or ExpType = 5; otherwise X_AK * (Kapp_AKi * ADP_i * ADP_i - AMP_i * ATP_i)}
- J_AKc = {0 if ExpType = 1 or ExpType = 2 or ExpType = 5; otherwise X_AK * (Kapp_AKc * ADP_c * ADP_c - AMP_c * ATP_c)}
- dNAD_x_dt = -dNADH_x_dt
- dCOQ_x_dt = -dQH2_x_dt
- Cox_i = cytC_tot - Cred_i
- dATP_x_dt = (J_ndk + J_F1 - J_ANT) / W_x
- dADP_x_dt = (-J_ndk - J_F1 + J_ANT) / W_x
- dGTP_x_dt = (J_scoas - J_ndk) / W_x
- dGDP_x_dt = (-J_scoas + J_ndk) / W_x
- dPI_x_dt = (-J_scoas - J_F1 + J_PIHt - J_MALPI) / W_x
- dNADH_x_dt = (J_pdh + J_isod + J_akgd + J_mdh - J_C1) / W_x
- dQH2_x_dt = (J_sdh + J_C1 - J_C3) / W_x
- dPYR_x_dt = (-J_pdh + J_PYRH) / W_x
- dACCOA_x_dt = (J_pdh - J_cits) / W_x
- dCIT_x_dt = (-J_acon + J_CITMAL + J_cits) / W_x
- dICIT_x_dt = (J_acon - J_isod) / W_x
- dAKG_x_dt = (J_isod - J_akgd - J_got + J_AKGMAL) / W_x
- dSCOA_x_dt = (J_akgd - J_scoas) / W_x
- dCOASH_x_dt = (-J_pdh - J_akgd + J_scoas + J_cits) / W_x
- dSUC_x_dt = (J_scoas - J_sdh + J_SUCMAL) / W_x
- dFUM_x_dt = (J_sdh - J_fum) / W_x
- dMAL_x_dt = (J_fum - J_mdh + J_MALPI - J_AKGMAL - J_CITMAL - J_SUCMAL) / W_x
- dOAA_x_dt = (-J_cits + J_mdh + J_got) / W_x
- dGLU_x_dt = (J_got + J_GLUH - J_ASPGLU) / W_x
- dASP_x_dt = (-J_got + J_ASPGLU) / W_x
- Rm_cyto_dPYR_c_dt = {0 if StateType = 0 or ExpType = 3 or ExpType = 4 or ExpType = 5; 1 if ExpType = 1 or ExpType = 2 or ExpType = 6; otherwise V_mito / V_cyto}
- Rm_cyto_dCIT_c_dt = {0 if StateType = 0 or ExpType = 5; 1 if ExpType = 1 or ExpType = 2 or ExpType = 6; otherwise V_mito / V_cyto}
- Rm_cyto_dICIT_c_dt = {0 if StateType = 0 or ExpType = 5; 1 if ExpType = 1 or ExpType = 2 or ExpType = 6; otherwise V_mito / V_cyto}
- Rm_cyto_dAKG_c_dt = {0 if StateType = 0 or ExpType = 5; 1 if ExpType = 1 or ExpType = 2 or ExpType = 6; otherwise V_mito / V_cyto}
- Rm_cyto_dSUC_c_dt = {0 if StateType = 0 or ExpType = 5; 1 if ExpType = 1 or ExpType = 2 or ExpType = 6; otherwise V_mito / V_cyto}
- Rm_cyto_dFUM_c_dt = {0 if StateType = 0 or ExpType = 5; 1 if ExpType = 1 or ExpType = 2 or ExpType = 6; otherwise V_mito / V_cyto}
- Rm_cyto_dMAL_c_dt = {0 if StateType = 0 or ExpType = 5; 1 if ExpType = 1 or ExpType = 2 or ExpType = 6; otherwise V_mito / V_cyto}
- Rm_cyto_dGLU_c_dt = {1 if ExpType = 1 or ExpType = 2 or ExpType = 5 or ExpType = 6; otherwise V_mito / V_cyto}
- Rm_cyto_dASP_c_dt = {1 if ExpType = 1 or ExpType = 2 or ExpType = 5 or ExpType = 6; otherwise V_mito / V_cyto}
- Rm_cyto_dPI_c_dt = V_mito / V_cyto
- Rm_cyto_dATP_c_dt = V_mito / V_cyto
- Rm_cyto_dADP_c_dt = V_mito / V_cyto
- Rm_cyto_dAMP_c_dt = V_mito / V_cyto
- FAD_x = FAD_tot - FADH2_x
- FADH2_x = FAD_tot / 2
- dH_x_dt = 0
- dMg_x_dt = 0
- dK_x_dt = 0
- dHB_dMg = -(H_x * H_x / (K_H_P_H * K_Mg_P_H * P_H_x^2) + H_x * ATP_x / (K_H_P_ATP * K_Mg_P_ATP * P_ATP_x^2) + H_x * ADP_x / (K_H_P_ADP * K_Mg_P_ADP * P_ADP_x^2) + H_x * AMP_x / (K_H_P_AMP * K_Mg_P_AMP * P_AMP_x^2) + H_x * GTP_x / (K_H_P_ATP * K_Mg_P_ATP * P_GTP_x^2) + H_x * GDP_x / (K_H_P_ADP * K_Mg_P_ADP * P_GDP_x^2) + H_x * PI_x / (K_H_P_PI * K_Mg_P_PI * P_PI_x^2) + H_x * NADH_x / (K_H_P_NADH * K_Mg_P_NADH * P_NADH_x^2) + H_x * NAD_x / (K_H_P_NAD * K_Mg_P_NAD * P_NAD_x^2) + H_x * QH2_x_dQH2_x_dt / (K_H_P_QH2 * K_Mg_P_QH2 * P_QH2_x^2) + H_x * COQ_x_dCOQ_x_dt / (K_H_P_COQ * K_Mg_P_COQ * P_COQ_x^2) + H_x * PYR_x / (K_H_P_PYR * K_Mg_P_PYR * P_PYR_x^2) + H_x * OAA_x / (K_H_P_OAA * K_Mg_P_OAA * P_OAA_x^2) + H_x * ACCOA_x / (K_H_P_ACCOA * K_Mg_P_ACCOA * P_ACCOA_x^2) + H_x * CIT_x / (K_H_P_CIT * K_Mg_P_CIT * P_CIT_x^2) + H_x * ICIT_x / (K_H_P_ICIT * K_Mg_P_ICIT * P_ICIT_x^2) + H_x * AKG_x / (K_H_P_AKG * K_Mg_P_AKG * P_AKG_x^2) + H_x * SCOA_x / (K_H_P_SCOA * K_Mg_P_SCOA * P_SCOA_x^2) + H_x * COASH_x / (K_H_P_COASH * K_Mg_P_COASH * P_COASH_x^2) + H_x * SUC_x / (K_H_P_SUC * K_Mg_P_SUC * P_SUC_x^2) + H_x * FUM_x / (K_H_P_FUM * K_Mg_P_FUM * P_FUM_x^2) + H_x * MAL_x / (K_H_P_MAL * K_Mg_P_MAL * P_MAL_x^2) + H_x * GLU_x / (K_H_P_GLU * K_Mg_P_GLU * P_GLU_x^2) + H_x * ASP_x / (K_H_P_ASP * K_Mg_P_ASP * P_ASP_x^2) + H_x * K_x / (K_H_P_K * K_Mg_P_K * P_K_x^2) + H_x * Mg_x / (K_H_P_Mg * K_Mg_P_Mg * P_Mg_x^2) + H_x * O2_x_dO2_x_dt / (K_H_P_O2 * K_Mg_P_O2 * P_O2_x^2) + H_x * FADH2_x / (K_H_P_FADH2 * K_Mg_P_FADH2 * P_FADH2_x^2) + H_x * FAD_x / (K_H_P_FAD * K_Mg_P_FAD * P_FAD_x^2) + H_x * CO2_tot_x_dCO2_tot_x_dt / (K_H_P_CO2_tot * K_Mg_P_CO2_tot * P_CO2_tot_x^2))
- dHB_dK = -(H_x * H_x / (K_H_P_H * K_K_P_H * P_H_x^2) + H_x * ATP_x / (K_H_P_ATP * K_K_P_ATP * P_ATP_x^2) + H_x * ADP_x / (K_H_P_ADP * K_K_P_ADP * P_ADP_x^2) + H_x * AMP_x / (K_H_P_AMP * K_K_P_AMP * P_AMP_x^2) + H_x * GTP_x / (K_H_P_ATP * K_K_P_ATP * P_GTP_x^2) + H_x * GDP_x / (K_H_P_ADP * K_K_P_ADP * P_GDP_x^2) + H_x * PI_x / (K_H_P_PI * K_K_P_PI * P_PI_x^2) + H_x * NADH_x / (K_H_P_NADH * K_K_P_NADH * P_NADH_x^2) + H_x * NAD_x / (K_H_P_NAD * K_K_P_NAD * P_NAD_x^2) + H_x * QH2_x_dQH2_x_dt / (K_H_P_QH2 * K_K_P_QH2 * P_QH2_x^2) + H_x * COQ_x_dCOQ_x_dt / (K_H_P_COQ * K_K_P_COQ * P_COQ_x^2) + H_x * PYR_x / (K_H_P_PYR * K_K_P_PYR * P_PYR_x^2) + H_x * OAA_x / (K_H_P_OAA * K_K_P_OAA * P_OAA_x^2) + H_x * ACCOA_x / (K_H_P_ACCOA * K_K_P_ACCOA * P_ACCOA_x^2) + H_x * CIT_x / (K_H_P_CIT * K_K_P_CIT * P_CIT_x^2) + H_x * ICIT_x / (K_H_P_ICIT * K_K_P_ICIT * P_ICIT_x^2) + H_x * AKG_x / (K_H_P_AKG * K_K_P_AKG * P_AKG_x^2) + H_x * SCOA_x / (K_H_P_SCOA * K_K_P_SCOA * P_SCOA_x^2) + H_x * COASH_x / (K_H_P_COASH * K_K_P_COASH * P_COASH_x^2) + H_x * SUC_x / (K_H_P_SUC * K_K_P_SUC * P_SUC_x^2) + H_x * FUM_x / (K_H_P_FUM * K_K_P_FUM * P_FUM_x^2) + H_x * MAL_x / (K_H_P_MAL * K_K_P_MAL * P_MAL_x^2) + H_x * GLU_x / (K_H_P_GLU * K_K_P_GLU * P_GLU_x^2) + H_x * ASP_x / (K_H_P_ASP * K_K_P_ASP * P_ASP_x^2) + H_x * K_x / (K_H_P_K * K_K_P_K * P_K_x^2) + H_x * Mg_x / (K_H_P_Mg * K_K_P_Mg * P_Mg_x^2) + H_x * O2_x_dO2_x_dt / (K_H_P_O2 * K_K_P_O2 * P_O2_x^2) + H_x * FADH2_x / (K_H_P_FADH2 * K_K_P_FADH2 * P_FADH2_x^2) + H_x * FAD_x / (K_H_P_FAD * K_K_P_FAD * P_FAD_x^2) + H_x * CO2_tot_x_dCO2_tot_x_dt / (K_H_P_CO2_tot * K_K_P_CO2_tot * P_CO2_tot_x^2))
- dHB_dH = (1 + Mg_x / K_Mg_P_H + K_x / K_K_P_H) * H_x / (K_H_P_H * P_H_x^2) + (1 + Mg_x / K_Mg_P_ATP + K_x / K_K_P_ATP) * ATP_x / (K_H_P_ATP * P_ATP_x^2) + (1 + Mg_x / K_Mg_P_ADP + K_x / K_K_P_ADP) * ADP_x / (K_H_P_ADP * P_ADP_x^2) + (1 + Mg_x / K_Mg_P_AMP + K_x / K_K_P_AMP) * AMP_x / (K_H_P_AMP * P_AMP_x^2) + (1 + Mg_x / K_Mg_P_ATP + K_x / K_K_P_ATP) * GTP_x / (K_H_P_ATP * P_GTP_x^2) + (1 + Mg_x / K_Mg_P_ADP + K_x / K_K_P_ADP) * GDP_x / (K_H_P_ADP * P_GDP_x^2) + (1 + Mg_x / K_Mg_P_PI + K_x / K_K_P_PI) * PI_x / (K_H_P_PI * P_PI_x^2) + (1 + Mg_x / K_Mg_P_NADH + K_x / K_K_P_NADH) * NADH_x / (K_H_P_NADH * P_NADH_x^2) + (1 + Mg_x / K_Mg_P_NAD + K_x / K_K_P_NAD) * NAD_x / (K_H_P_NAD * P_NAD_x^2) + (1 + Mg_x / K_Mg_P_QH2 + K_x / K_K_P_QH2) * QH2_x_dQH2_x_dt / (K_H_P_QH2 * P_QH2_x^2) + (1 + Mg_x / K_Mg_P_COQ + K_x / K_K_P_COQ) * COQ_x_dCOQ_x_dt / (K_H_P_COQ * P_COQ_x^2) + (1 + Mg_x / K_Mg_P_PYR + K_x / K_K_P_PYR) * PYR_x / (K_H_P_PYR * P_PYR_x^2) + (1 + Mg_x / K_Mg_P_OAA + K_x / K_K_P_OAA) * OAA_x / (K_H_P_OAA * P_OAA_x^2) + (1 + Mg_x / K_Mg_P_ACCOA + K_x / K_K_P_ACCOA) * ACCOA_x / (K_H_P_ACCOA * P_ACCOA_x^2) + (1 + Mg_x / K_Mg_P_CIT + K_x / K_K_P_CIT) * CIT_x / (K_H_P_CIT * P_CIT_x^2) + (1 + Mg_x / K_Mg_P_ICIT + K_x / K_K_P_ICIT) * ICIT_x / (K_H_P_ICIT * P_ICIT_x^2) + (1 + Mg_x / K_Mg_P_AKG + K_x / K_K_P_AKG) * AKG_x / (K_H_P_AKG * P_AKG_x^2) + (1 + Mg_x / K_Mg_P_SCOA + K_x / K_K_P_SCOA) * SCOA_x / (K_H_P_SCOA * P_SCOA_x^2) + (1 + Mg_x / K_Mg_P_COASH + K_x / K_K_P_COASH) * COASH_x / (K_H_P_COASH * P_COASH_x^2) + (1 + Mg_x / K_Mg_P_SUC + K_x / K_K_P_SUC) * SUC_x / (K_H_P_SUC * P_SUC_x^2) + (1 + Mg_x / K_Mg_P_FUM + K_x / K_K_P_FUM) * FUM_x / (K_H_P_FUM * P_FUM_x^2) + (1 + Mg_x / K_Mg_P_MAL + K_x / K_K_P_MAL) * MAL_x / (K_H_P_MAL * P_MAL_x^2) + (1 + Mg_x / K_Mg_P_GLU + K_x / K_K_P_GLU) * GLU_x / (K_H_P_GLU * P_GLU_x^2) + (1 + Mg_x / K_Mg_P_ASP + K_x / K_K_P_ASP) * ASP_x / (K_H_P_ASP * P_ASP_x^2) + (1 + Mg_x / K_Mg_P_K + K_x / K_K_P_K) * K_x / (K_H_P_K * P_K_x^2) + (1 + Mg_x / K_Mg_P_Mg + K_x / K_K_P_Mg) * Mg_x / (K_H_P_Mg * P_Mg_x^2) + (1 + Mg_x / K_Mg_P_O2 + K_x / K_K_P_O2) * O2_x_dO2_x_dt / (K_H_P_O2 * P_O2_x^2) + (1 + Mg_x / K_Mg_P_FADH2 + K_x / K_K_P_FADH2) * FADH2_x / (K_H_P_FADH2 * P_FADH2_x^2) + (1 + Mg_x / K_Mg_P_FAD + K_x / K_K_P_FAD) * FAD_x / (K_H_P_FAD * P_FAD_x^2) + (1 + Mg_x / K_Mg_P_CO2_tot + K_x / K_K_P_CO2_tot) * CO2_tot_x_dCO2_tot_x_dt / (K_H_P_CO2_tot * P_CO2_tot_x^2)
- dMgB_dH = -(Mg_x * H_x / (K_Mg_P_H * K_H_P_H * P_H_x^2) + Mg_x * ATP_x / (K_Mg_P_ATP * K_H_P_ATP * P_ATP_x^2) + Mg_x * ADP_x / (K_Mg_P_ADP * K_H_P_ADP * P_ADP_x^2) + Mg_x * AMP_x / (K_Mg_P_AMP * K_H_P_AMP * P_AMP_x^2) + Mg_x * GTP_x / (K_Mg_P_ATP * K_H_P_ATP * P_GTP_x^2) + Mg_x * GDP_x / (K_Mg_P_ADP * K_H_P_ADP * P_GDP_x^2) + Mg_x * PI_x / (K_Mg_P_PI * K_H_P_PI * P_PI_x^2) + Mg_x * NADH_x / (K_Mg_P_NADH * K_H_P_NADH * P_NADH_x^2) + Mg_x * NAD_x / (K_Mg_P_NAD * K_H_P_NAD * P_NAD_x^2) + Mg_x * QH2_x_dQH2_x_dt / (K_Mg_P_QH2 * K_H_P_QH2 * P_QH2_x^2) + Mg_x * COQ_x_dCOQ_x_dt / (K_Mg_P_COQ * K_H_P_COQ * P_COQ_x^2) + Mg_x * PYR_x / (K_Mg_P_PYR * K_H_P_PYR * P_PYR_x^2) + Mg_x * OAA_x / (K_Mg_P_OAA * K_H_P_OAA * P_OAA_x^2) + Mg_x * ACCOA_x / (K_Mg_P_ACCOA * K_H_P_ACCOA * P_ACCOA_x^2) + Mg_x * CIT_x / (K_Mg_P_CIT * K_H_P_CIT * P_CIT_x^2) + Mg_x * ICIT_x / (K_Mg_P_ICIT * K_H_P_ICIT * P_ICIT_x^2) + Mg_x * AKG_x / (K_Mg_P_AKG * K_H_P_AKG * P_AKG_x^2) + Mg_x * SCOA_x / (K_Mg_P_SCOA * K_H_P_SCOA * P_SCOA_x^2) + Mg_x * COASH_x / (K_Mg_P_COASH * K_H_P_COASH * P_COASH_x^2) + Mg_x * SUC_x / (K_Mg_P_SUC * K_H_P_SUC * P_SUC_x^2) + Mg_x * FUM_x / (K_Mg_P_FUM * K_H_P_FUM * P_FUM_x^2) + Mg_x * MAL_x / (K_Mg_P_MAL * K_H_P_MAL * P_MAL_x^2) + Mg_x * GLU_x / (K_Mg_P_GLU * K_H_P_GLU * P_GLU_x^2) + Mg_x * ASP_x / (K_Mg_P_ASP * K_H_P_ASP * P_ASP_x^2) + Mg_x * K_x / (K_Mg_P_K * K_H_P_K * P_K_x^2) + Mg_x * Mg_x / (K_Mg_P_Mg * K_H_P_Mg * P_Mg_x^2) + Mg_x * O2_x_dO2_x_dt / (K_Mg_P_O2 * K_H_P_O2 * P_O2_x^2) + Mg_x * FADH2_x / (K_Mg_P_FADH2 * K_H_P_FADH2 * P_FADH2_x^2) + Mg_x * FAD_x / (K_Mg_P_FAD * K_H_P_FAD * P_FAD_x^2) + Mg_x * CO2_tot_x_dCO2_tot_x_dt / (K_Mg_P_CO2_tot * K_H_P_CO2_tot * P_CO2_tot_x^2))
- dMgB_dK = -(Mg_x * H_x / (K_Mg_P_H * K_K_P_H * P_H_x^2) + Mg_x * ATP_x / (K_Mg_P_ATP * K_K_P_ATP * P_ATP_x^2) + Mg_x * ADP_x / (K_Mg_P_ADP * K_K_P_ADP * P_ADP_x^2) + Mg_x * AMP_x / (K_Mg_P_AMP * K_K_P_AMP * P_AMP_x^2) + Mg_x * GTP_x / (K_Mg_P_ATP * K_K_P_ATP * P_GTP_x^2) + Mg_x * GDP_x / (K_Mg_P_ADP * K_K_P_ADP * P_GDP_x^2) + Mg_x * PI_x / (K_Mg_P_PI * K_K_P_PI * P_PI_x^2) + Mg_x * NADH_x / (K_Mg_P_NADH * K_K_P_NADH * P_NADH_x^2) + Mg_x * NAD_x / (K_Mg_P_NAD * K_K_P_NAD * P_NAD_x^2) + Mg_x * QH2_x_dQH2_x_dt / (K_Mg_P_QH2 * K_K_P_QH2 * P_QH2_x^2) + Mg_x * COQ_x_dCOQ_x_dt / (K_Mg_P_COQ * K_K_P_COQ * P_COQ_x^2) + Mg_x * PYR_x / (K_Mg_P_PYR * K_K_P_PYR * P_PYR_x^2) + Mg_x * OAA_x / (K_Mg_P_OAA * K_K_P_OAA * P_OAA_x^2) + Mg_x * ACCOA_x / (K_Mg_P_ACCOA * K_K_P_ACCOA * P_ACCOA_x^2) + Mg_x * CIT_x / (K_Mg_P_CIT * K_K_P_CIT * P_CIT_x^2) + Mg_x * ICIT_x / (K_Mg_P_ICIT * K_K_P_ICIT * P_ICIT_x^2) + Mg_x * AKG_x / (K_Mg_P_AKG * K_K_P_AKG * P_AKG_x^2) + Mg_x * SCOA_x / (K_Mg_P_SCOA * K_K_P_SCOA * P_SCOA_x^2) + Mg_x * COASH_x / (K_Mg_P_COASH * K_K_P_COASH * P_COASH_x^2) + Mg_x * SUC_x / (K_Mg_P_SUC * K_K_P_SUC * P_SUC_x^2) + Mg_x * FUM_x / (K_Mg_P_FUM * K_K_P_FUM * P_FUM_x^2) + Mg_x * MAL_x / (K_Mg_P_MAL * K_K_P_MAL * P_MAL_x^2) + Mg_x * GLU_x / (K_Mg_P_GLU * K_K_P_GLU * P_GLU_x^2) + Mg_x * ASP_x / (K_Mg_P_ASP * K_K_P_ASP * P_ASP_x^2) + Mg_x * K_x / (K_Mg_P_K * K_K_P_K * P_K_x^2) + Mg_x * Mg_x / (K_Mg_P_Mg * K_K_P_Mg * P_Mg_x^2) + Mg_x * O2_x_dO2_x_dt / (K_Mg_P_O2 * K_K_P_O2 * P_O2_x^2) + Mg_x * FADH2_x / (K_Mg_P_FADH2 * K_K_P_FADH2 * P_FADH2_x^2) + Mg_x * FAD_x / (K_Mg_P_FAD * K_K_P_FAD * P_FAD_x^2) + Mg_x * CO2_tot_x_dCO2_tot_x_dt / (K_Mg_P_CO2_tot * K_K_P_CO2_tot * P_CO2_tot_x^2))
- dMgB_dMg = (1 + H_x / K_H_P_H + K_x / K_K_P_H) * H_x / (K_Mg_P_H * P_H_x^2) + (1 + H_x / K_H_P_ATP + K_x / K_K_P_ATP) * ATP_x / (K_Mg_P_ATP * P_ATP_x^2) + (1 + H_x / K_H_P_ADP + K_x / K_K_P_ADP) * ADP_x / (K_Mg_P_ADP * P_ADP_x^2) + (1 + H_x / K_H_P_AMP + K_x / K_K_P_AMP) * AMP_x / (K_Mg_P_AMP * P_AMP_x^2) + (1 + H_x / K_H_P_ATP + K_x / K_K_P_ATP) * GTP_x / (K_Mg_P_ATP * P_GTP_x^2) + (1 + H_x / K_H_P_ADP + K_x / K_K_P_ADP) * GDP_x / (K_Mg_P_ADP * P_GDP_x^2) + (1 + H_x / K_H_P_PI + K_x / K_K_P_PI) * PI_x / (K_Mg_P_PI * P_PI_x^2) + (1 + H_x / K_H_P_NADH + K_x / K_K_P_NADH) * NADH_x / (K_Mg_P_NADH * P_NADH_x^2) + (1 + H_x / K_H_P_NAD + K_x / K_K_P_NAD) * NAD_x / (K_Mg_P_NAD * P_NAD_x^2) + (1 + H_x / K_H_P_QH2 + K_x / K_K_P_QH2) * QH2_x_dQH2_x_dt / (K_Mg_P_QH2 * P_QH2_x^2) + (1 + H_x / K_H_P_COQ + K_x / K_K_P_COQ) * COQ_x_dCOQ_x_dt / (K_Mg_P_COQ * P_COQ_x^2) + (1 + H_x / K_H_P_PYR + K_x / K_K_P_PYR) * PYR_x / (K_Mg_P_PYR * P_PYR_x^2) + (1 + H_x / K_H_P_OAA + K_x / K_K_P_OAA) * OAA_x / (K_Mg_P_OAA * P_OAA_x^2) + (1 + H_x / K_H_P_ACCOA + K_x / K_K_P_ACCOA) * ACCOA_x / (K_Mg_P_ACCOA * P_ACCOA_x^2) + (1 + H_x / K_H_P_CIT + K_x / K_K_P_CIT) * CIT_x / (K_Mg_P_CIT * P_CIT_x^2) + (1 + H_x / K_H_P_ICIT + K_x / K_K_P_ICIT) * ICIT_x / (K_Mg_P_ICIT * P_ICIT_x^2) + (1 + H_x / K_H_P_AKG + K_x / K_K_P_AKG) * AKG_x / (K_Mg_P_AKG * P_AKG_x^2) + (1 + H_x / K_H_P_SCOA + K_x / K_K_P_SCOA) * SCOA_x / (K_Mg_P_SCOA * P_SCOA_x^2) + (1 + H_x / K_H_P_COASH + K_x / K_K_P_COASH) * COASH_x / (K_Mg_P_COASH * P_COASH_x^2) + (1 + H_x / K_H_P_SUC + K_x / K_K_P_SUC) * SUC_x / (K_Mg_P_SUC * P_SUC_x^2) + (1 + H_x / K_H_P_FUM + K_x / K_K_P_FUM) * FUM_x / (K_Mg_P_FUM * P_FUM_x^2) + (1 + H_x / K_H_P_MAL + K_x / K_K_P_MAL) * MAL_x / (K_Mg_P_MAL * P_MAL_x^2) + (1 + H_x / K_H_P_GLU + K_x / K_K_P_GLU) * GLU_x / (K_Mg_P_GLU * P_GLU_x^2) + (1 + H_x / K_H_P_ASP + K_x / K_K_P_ASP) * ASP_x / (K_Mg_P_ASP * P_ASP_x^2) + (1 + H_x / K_H_P_K + K_x / K_K_P_K) * K_x / (K_Mg_P_K * P_K_x^2) + (1 + H_x / K_H_P_Mg + K_x / K_K_P_Mg) * Mg_x / (K_Mg_P_Mg * P_Mg_x^2) + (1 + H_x / K_H_P_O2 + K_x / K_K_P_O2) * O2_x_dO2_x_dt / (K_Mg_P_O2 * P_O2_x^2) + (1 + H_x / K_H_P_FADH2 + K_x / K_K_P_FADH2) * FADH2_x / (K_Mg_P_FADH2 * P_FADH2_x^2) + (1 + H_x / K_H_P_FAD + K_x / K_K_P_FAD) * FAD_x / (K_Mg_P_FAD * P_FAD_x^2) + (1 + H_x / K_H_P_CO2_tot + K_x / K_K_P_CO2_tot) * CO2_tot_x_dCO2_tot_x_dt / (K_Mg_P_CO2_tot * P_CO2_tot_x^2)
- dKB_dH = -(K_x * H_x / (K_K_P_H * K_H_P_H * P_H_x^2) + K_x * ATP_x / (K_K_P_ATP * K_H_P_ATP * P_ATP_x^2) + K_x * ADP_x / (K_K_P_ADP * K_H_P_ADP * P_ADP_x^2) + K_x * AMP_x / (K_K_P_AMP * K_H_P_AMP * P_AMP_x^2) + K_x * GTP_x / (K_K_P_ATP * K_H_P_ATP * P_GTP_x^2) + K_x * GDP_x / (K_K_P_ADP * K_H_P_ADP * P_GDP_x^2) + K_x * PI_x / (K_K_P_PI * K_H_P_PI * P_PI_x^2) + K_x * NADH_x / (K_K_P_NADH * K_H_P_NADH * P_NADH_x^2) + K_x * NAD_x / (K_K_P_NAD * K_H_P_NAD * P_NAD_x^2) + K_x * QH2_x_dQH2_x_dt / (K_K_P_QH2 * K_H_P_QH2 * P_QH2_x^2) + K_x * COQ_x_dCOQ_x_dt / (K_K_P_COQ * K_H_P_COQ * P_COQ_x^2) + K_x * PYR_x / (K_K_P_PYR * K_H_P_PYR * P_PYR_x^2) + K_x * OAA_x / (K_K_P_OAA * K_H_P_OAA * P_OAA_x^2) + K_x * ACCOA_x / (K_K_P_ACCOA * K_H_P_ACCOA * P_ACCOA_x^2) + K_x * CIT_x / (K_K_P_CIT * K_H_P_CIT * P_CIT_x^2) + K_x * ICIT_x / (K_K_P_ICIT * K_H_P_ICIT * P_ICIT_x^2) + K_x * AKG_x / (K_K_P_AKG * K_H_P_AKG * P_AKG_x^2) + K_x * SCOA_x / (K_K_P_SCOA * K_H_P_SCOA * P_SCOA_x^2) + K_x * COASH_x / (K_K_P_COASH * K_H_P_COASH * P_COASH_x^2) + K_x * SUC_x / (K_K_P_SUC * K_H_P_SUC * P_SUC_x^2) + K_x * FUM_x / (K_K_P_FUM * K_H_P_FUM * P_FUM_x^2) + K_x * MAL_x / (K_K_P_MAL * K_H_P_MAL * P_MAL_x^2) + K_x * GLU_x / (K_K_P_GLU * K_H_P_GLU * P_GLU_x^2) + K_x * ASP_x / (K_K_P_ASP * K_H_P_ASP * P_ASP_x^2) + K_x * K_x / (K_K_P_K * K_H_P_K * P_K_x^2) + K_x * Mg_x / (K_K_P_Mg * K_H_P_Mg * P_Mg_x^2) + K_x * O2_x_dO2_x_dt / (K_K_P_O2 * K_H_P_O2 * P_O2_x^2) + K_x * FADH2_x / (K_K_P_FADH2 * K_H_P_FADH2 * P_FADH2_x^2) + K_x * FAD_x / (K_K_P_FAD * K_H_P_FAD * P_FAD_x^2) + K_x * CO2_tot_x_dCO2_tot_x_dt / (K_K_P_CO2_tot * K_H_P_CO2_tot * P_CO2_tot_x^2))